EC 1.2.1.25: branched-chain alpha-keto acid dehydrogenase system

Other names: 2-oxoisovalerate dehydrogenase (acylating); branched-chain alpha-keto acid dehydrogenase complex
Class: Oxidoreductases (EC 1.-.-.-) > Acting on the aldehyde or oxo group of donors (EC 1.2.-.-) > With NAD(+) or NADP(+) as acceptor (EC 1.2.1.-)
Reaction catalysed:
- 3-methyl-2-oxobutanoate + NAD(+) + CoA = 2-methylpropanoyl-CoA + CO2 + NADH
Rhea reactions: 3-methyl-2-oxobutanoate + NAD(+) + CoA = 2-methylpropanoyl-CoA + CO2 + NADH (RHEA:13997); 4-methyl-2-oxopentanoate + NAD(+) + CoA = 3-methylbutanoyl-CoA + CO2 + NADH (RHEA:25177); (S)-3-methyl-2-oxopentanoate + NAD(+) + CoA = (2S)-2-methylbutanoyl-CoA + CO2 + NADH (RHEA:30907)
Comments:
- This enzyme system catalyzes the oxidative decarboxylation of branched-chain alpha-keto acids derived from L-leucine, L-isoleucine, and L-valine to branched-chain acyl-CoAs.
- It belongs to the 2-oxoacid dehydrogenase system family, which also includes EC 1.2.1.104, EC 1.2.1.105, EC 1.4.1.27 and EC 2.3.1.190.
- With the exception of the glycine cleavage system, which contains 4 components, the 2-oxoacid dehydrogenase systems share a common structure, consisting of three main components, namely a 2-oxoacid dehydrogenase (E1), a dihydrolipoamide acyltransferase (E2), and dihydrolipoamide dehydrogenase (E3).
- The reaction catalyzed by this system is the sum of three activities: EC 1.2.4.4, EC 2.3.1.168 and EC 1.8.1.4.
- The system also acts on (S)-3-methyl-2-oxopentanoate and 4-methyl-2-oxopentanoate.
